A compound

Properties:
Formula: C12H17NO5
Exact mass: 255.1107
Mol weight: 255.27

Reactions:
UDP-glucose + Aniline <=> UDP + this compound (R02388, EC 2.4.1.71)

This compound is N-D-Glucosylarylamine.
KEGG compound C03142

Cross-references:
PubChem: 6031
ChEBI: 21489 230608
J-GLOBAL: J2.060.687H
